tetrapyrrole biosynthesis II (from glycine)

Source: MetaCyc pathway diagram

Processes:
1. 4 porphobilinogen + H2O => preuroporphyrinogen + 4 ammonium
   catalysed by: porphobilinogen deaminase [chloroplast] (needs or is activated by dipyrromethane [chloroplast]) (inhibited by Ag+ [chloroplast], K+ [chloroplast], ammonia [chloroplast], hydroxylamine [chloroplast], Zn2+ [chloroplast], Cd2+ [chloroplast], Hg2+ [chloroplast], 2-bromoporphobilinogen [chloroplast], Na+ [chloroplast], Co2+ [chloroplast]); HMBS; HemC (needs or is activated by dipyrromethane) (inhibited by sodium tetrahydridoborate, PLP); HemC (inhibited by Hg2+, N-ethylmaleimide, p-chloromercuribenzoate, I2)
2. preuroporphyrinogen => H2O + uroporphyrinogen-III
   catalysed by: UROS; uroporphyrinogen III synthase; uroporphyrinogen III synthase [chloroplast]; uroporphyrinogen III cosynthetase (inhibited by sodium sulfate, sodium chloride, Mg2+, potassium chloride, ammonium chloride); HemD
3. H+ + succinyl-CoA + gly => CO2 + 5-aminolevulinate + coenzyme A
   catalysed by: ALAS-E; ALAS-H; HemT; bifunctional 5-aminolevulinate synthase / 5-aminolevulinyl-CoA cyclase; HemA (needs or is activated by PLP) (inhibited by heme b, aminomalonate, N-ethylmaleimide, iodoacetamide, diacetyl, diethylpyrocarbonate)
4. 2 5-aminolevulinate => 2 H2O + H+ + porphobilinogen
   catalysed by: HemB (needs or is activated by Zn2+) (inhibited by Mg2+, o-phenanthroline); HemB (needs or is activated by Li+, ammonium, Rb+, K+) (inhibited by PLP, pyridoxamine, Mg2+, p-chloromercuribenzoate, heme b, Mn2+, pyridoxal, protoporphyrin IX, hydrogen cyanide); HemB; ALADH

Identifier: PWY-5189
